# 9,9'-dicis-zeta-carotene desaturase
EC 1.3.5.6
Class: Oxidoreductases > Acting on the CH-CH group of donors > With a quinone or related compound as acceptor
Systematic name: 9,9'-dicis-zeta-corotene:quinone oxidoreductase
Also called: zeta-carotene desaturase; ZDS

Reaction
- 9,9'-dicis-zeta-carotene + 2 quinone = 7,9,7',9'-tetracis-lycopene + 2 quinol (overall reaction)
- (1a) 9,9'-dicis-zeta-carotene + a quinone = 7,9,9'-tricis-neurosporene + a quinol
- (1b) 7,9,9'-tricis-neurosporene + a quinone = 7,9,7',9'-tetracis-lycopene + a quinol

Reactions in KEGG
- all-trans-zeta-Carotene + Reduced acceptor + Oxygen <=> all-trans-Neurosporene + 2 H2O + Acceptor (R04798)
- all-trans-Neurosporene + Reduced acceptor + Oxygen <=> Lycopene + Acceptor + 2 H2O (R04800)
- 9,9'-dicis-zeta-Carotene + 2 Quinone <=> 7,9,7',9'-tetracis-Lycopene + 2 Hydroquinone (R07511)
- 9,9'-dicis-zeta-Carotene + Quinone <=> 7,9,9'-tricis-Neurosporene + Hydroquinone (R09656)
- 7,9,9'-tricis-Neurosporene + Quinone <=> 7,9,7',9'-tetracis-Lycopene + Hydroquinone (R09658)

Substrates
- 9,9'-dicis-zeta-carotene; quinone; 7,9,9'-tricis-neurosporene

Products
- 7,9,7',9'-tetracis-lycopene; quinol; 7,9,9'-tricis-neurosporene

Pathways
- Carotenoid biosynthesis (map00906)
- Metabolic pathways (map01100)
- Biosynthesis of secondary metabolites (map01110)

Comment
- This enzyme is involved in carotenoid biosynthesis in plants and cyanobacteria.

Orthologs
- zeta-carotene desaturase (ZDS, crtQ, K00514): Arabidopsis ZDS

History
- EC 1.3.5.6 created 1999 as EC 1.14.99.30, transferred 2011 to EC 1.3.5.6

References
- Albrecht M et al. Biochemical characterization of purified zeta-carotene desaturase from Anabaena PCC 7120 after expression in Escherichia coli. Eur J Biochem 236:115-20 (1996) PMID:8617254
- Josse EM et al. A plastid terminal oxidase associated with carotenoid desaturation during chromoplast differentiation. Plant Physiol 123:1427-36 (2000) PMID:10938359
- Breitenbach J et al. Catalytic properties of an expressed and purified higher plant type zeta-carotene desaturase from Capsicum annuum. Eur J Biochem 265:376-83 (1999) PMID:10491195
- Breitenbach J and Sandmann G. zeta-Carotene cis isomers as products and substrates in the plant poly-cis carotenoid biosynthetic pathway to lycopene. Planta 220:785-93 (2005) PMID:15503129
